Glycolysis in Deinococcus deserti (strain DSM 17065 / CIP 109153 / LMG 22923 / VCD115)

Class: Carbohydrate degradation

Sub-pathway: D-glyceraldehyde 3-phosphate and glycerone phosphate from D-glucose
Step 2 of 4: Glucose-6-phosphate isomerase, gene pgi (Deide_17080), UniProt C1CWW2, EC 5.3.1.9
  alpha-D-glucose 6-phosphate = beta-D-fructose 6-phosphate [RHEA:11816]
  Location: Cytoplasm
  Evidence for the pathway: by sequence model

Sub-pathway: pyruvate from D-glyceraldehyde 3-phosphate
Step 2 of 5: Phosphoglycerate kinase, gene pgk (Deide_11410), UniProt C1CV29, EC 2.7.2.3
  (2R)-3-phosphoglycerate + ATP = (2R)-3-phospho-glyceroyl phosphate + ADP [RHEA:14801]
  Location: Cytoplasm
  Evidence for the pathway: by sequence model
Step 4 of 5: Enolase, gene eno (Deide_00030), UniProt C1CXJ3, EC 4.2.1.11
  (2R)-2-phosphoglycerate = phosphoenolpyruvate + H2O [RHEA:10164]
  Cofactors: Mg(2+)
  Location: Cytoplasm. Secreted. Cell surface
  Evidence for the pathway: by sequence model
